Reaction: Extracellular Oxygen (MNXM511930) [side 1] = O2 (MNXM735438) [side 2]
Not balanced or not checked. Transport between compartments.
Compounds:
- Extracellular Oxygen (MNXM511930; seedM:cpd29999)
- O2 (MNXM735438; chebi:15379), O2, charge 0, SMILES O=O

The same reaction in each source database:
- ModelSEED: Extracellular Oxygen [outside] = O2 [inside]

Names: JM_Cre_544

Source identifiers: ModelSEED rxn34073
MetaNetX MNXR180545
